HOXB9 (Homo sapiens): relations recorded in Comparative Toxicogenomics Database
This database curates links between chemicals and genes. Its gene-to-gene pairs are inferred by rule, often only because both genes are linked to the same chemical, so the cited papers may not show a direct effect.

HOXB9 has its expression controlled by DDIT4-AS1 [PMID 33656867]; HOXB-AS4 [PMID 33656867]; NOG [PMID 27188386].
HOXB9 has its state changed by ADIPOQ [PMID 19081562, 27182052]; AKR1C3 [PMID 19010312, 20036328, 27182052]; BMP15 [PMID 22366471, 27182052]; BMP2 [PMID 23313114, 27182052]; CGA [PMID 19501113, 20378682, 22451503, 27182052]; CGB3 [PMID 8263139, 18191855, 19368227, 20130263, 22429990, 22461451 and 2 more]; CGB5 [PMID 8263139, 18191855, 19368227, 20130263, 22429990, 22461451 and 2 more]; CGB8 [PMID 8263139, 18191855, 19368227, 20130263, 22429990, 22461451 and 2 more]; COMT [PMID 15288375, 27182052]; CYP19A1 [PMID 9435150, 16024248, 16030167, 16054388, 16569475, 21259292 and 4 more]; CYP1A1 [PMID 27182052, 31374317]; CYP2C19 [PMID 9714305, 27182052]; ESR1 [PMID 16061840, 27182052]; ESRRA [PMID 20351196, 27182052]; FGF8 [PMID 27182052]; FGF9 [PMID 22798350, 27182052]; FSHB [PMID 8263139, 17028438, 18535249, 19081562, 19501113, 22067323 and 12 more]; GDF9 [PMID 22366471, 27182052]; HSD17B1 [PMID 16054388, 18855374, 27182052]; HSD17B12 [PMID 16166196, 17280614, 17641292, 27182052]; HSD17B2 [PMID 16054388, 27182052]; HSD17B4 [PMID 16054388, 27182052]; HSD17B7 [PMID 16054388, 27182052]; IGF1 [PMID 17656051, 19081562, 21239528, 21315524, 22798350, 23152920 and 2 more]; IGF2 [PMID 24055520, 27182052].
HOXB9 has its state changed by LHB [PMID 8263139, 19394185, 23433069, 27182052]; NAMPT [PMID 23315983, 27182052]; PRL [PMID 2943108, 12650681, 27182052]; SULT1E1 [PMID 27182052]; TGFB1 [PMID 18635743, 27182052]; TNF [PMID 16030167, 27182052].
HOXB9 is affected by (-)-epigallocatechin 3-gallate [PMID 22079256]; 17beta-estradiol [PMID 27182052]; 2,2',4,4',5,5'-hexachlorobiphenyl [PMID 23146750]; 2,2',4,4'-Tetrabromodiphenyl ether [PMID 23146750]; 3,3',4,4',5-pentachlorobiphenyl [PMID 23146750]; 8-Br-cAMP [PMID 22079614]; Aroclor 1254 [PMID 16934159]; Arsenic [PMID 21291286]; Arsenic Trioxide [PMID 27829220]; BKM120 [PMID 36139627]; CHIR 99021 [PMID 31711903]; Diallyl sulfide [PMID 36758788]; Manganese [PMID 17175027]; N(alpha)-methyl-L-tryptophan [PMID 31054353]; N-Nitrosopyrrolidine [PMID 32234424]; Nicotine [PMID 23825647]; O-methyleugenol [PMID 32234424]; Resveratrol [PMID 26667767]; S-(1,2-dichlorovinyl)-L-cysteine [PMID 35811015]; abacavir [PMID 31711903]; all-trans-retinoic acid [PMID 16604517, 16845368, 17138961, 21934132, 33167477]; amosite asbestos [PMID 29626692]; aristolochic acid A [PMID 33212167]; arsenite(3-) [PMID 23974009]; atrazine [PMID 22378314].
HOXB9 is affected by azaspiracid [PMID 28939011]; benzo[a]pyrene [PMID 27901495, 32234424]; bisphenol A [PMID 23146750, 25181051, 27182052, 32156529]; casticin [PMID 27862857]; crocidolite asbestos [PMID 29626692]; cyclosporin A [PMID 20106945, 27989131]; dabigatran [PMID 31711903]; diallyl disulfide [PMID 36758788]; dioxygen [PMID 17175027]; dorsomorphin [PMID 27188386]; hydrogen peroxide [PMID 20044591]; lipopolysaccharide [PMID 26667767, 35811015]; manganese(II) chloride [PMID 17175027]; methanol [PMID 31711903]; methotrexate [PMID 24449571]; mono(2-ethylhexyl) phthalate [PMID 31711903]; nilotinib [PMID 31711903]; penicillin [PMID 31711903]; perfluorononanoic acid [PMID 32588087]; perfluorooctanoic acid [PMID 23146750]; phenytoin [PMID 31711903]; potassium chromate [PMID 22079256]; sotorasib [PMID 36139627]; streptomycin [PMID 31711903]; thalidomide [PMID 31711903].
HOXB9 is affected by trametinib [PMID 36139627]; triclosan [PMID 30510588]; valproic acid [PMID 24896083, 29154799, 31711903]; vorinostat [PMID 27188386].
HOXB9 is in a complex with CREBBP; EP300; ESR1; KMT2C; NCOR1; POLR2A.